RIP1 (SGD:S000000750)
Organism: Saccharomyces cerevisiae S288C
Type: Gene Ontology causal activity model

Annotated activities:
- RIP1 acts in aerobic respiration [mutant phenotype: PMID 3036836]
- RIP1 acts in mitochondrial electron transport, ubiquinol to cytochrome c [direct assay: PMID 3036836]
- RIP1 has quinol-cytochrome-c reductase activity [mutant phenotype: PMID 2537289]
Other statements:
- RIP1 (located in mitochondrion) [high throughput direct assay: PMID 16823961]
- RIP1 (part of respiratory chain complex III) [mutant phenotype: PMID 3036836]